Glycolysis/ Gluconeogenesis in Acinetobacter baumannii AYE
Subsystem of iCN718, a genome-scale metabolic model of Acinetobacter baumannii AYE. It holds 17 reactions and 30 genes.

1. Fructose-bisphosphatase, EC 3.1.3.11
   D-Fructose 1,6-bisphosphate + H2O -> D-Fructose 6-phosphate + Phosphate  (cytosol)
   Genes: ABAYE_RS05005

2. Glucose-6-phosphate isomerase, EC 5.3.1.9
   D-Glucose 6-phosphate <-> D-Fructose 6-phosphate  (cytosol)
   Genes: ABAYE_RS18860

3. Glucose 6 phosphate isomerase, EC 5.3.1.9
   Beta D glucose 6 phosphate C6H11O9P <-> D-Fructose 6-phosphate  (cytosol)
   Genes: ABAYE_RS18860

4. Fructose-bisphosphate aldolase, EC 4.1.2.13
   D-Fructose 1,6-bisphosphate <-> Dihydroxyacetone phosphate + Glyceraldehyde 3-phosphate  (cytosol)
   Genes: ABAYE_RS10665

5. Triose-phosphate isomerase, EC 5.3.1.1
   Dihydroxyacetone phosphate <-> Glyceraldehyde 3-phosphate  (cytosol)
   Genes: ABAYE_RS17125

6. Glyceraldehyde-3-phosphate dehydrogenase, EC 1.2.1.12, 1.2.1.59
   Glyceraldehyde 3-phosphate + NAD+ + Phosphate <-> 3-Phospho-D-glyceroyl phosphate + H+ + NADH  (cytosol)
   Genes: ABAYE_RS05305

7. Phosphoglycerate kinase, EC 2.7.2.3
   3-Phospho-D-glycerate + ATP C10H12N5O13P3 <-> 3-Phospho-D-glyceroyl phosphate + ADP C10H12N5O10P2  (cytosol)
   Genes: ABAYE_RS10675

8. Phosphoglycerate mutase, EC 5.4.2.1, 5.4.2.11, 5.4.2.12
   D-Glycerate 2-phosphate <-> 3-Phospho-D-glycerate  (cytosol)
   Genes: ABAYE_RS17600

9. Enolase, EC 4.2.1.11
   D-Glycerate 2-phosphate <-> H2O + Phosphoenolpyruvate  (cytosol)
   Genes: ABAYE_RS08670

10. Alcohol dehydrogenase (ethanol), EC 1.1.1.71, 1.1.1.1
   Ethanol + NAD+ <-> Acetaldehyde + H+ + NADH  (cytosol)
   Genes: ABAYE_RS04365 or ABAYE_RS07700 or ABAYE_RS07975 or ABAYE_RS09595 or p2ABAYE0004 or p3ABAYE0020 or p3ABAYE0024

11. Aldehyde dehydrogenase (acetaldehyde, NAD), EC 1.2.1.3, 1.2.1.5
   Acetaldehyde + H2O + NAD+ -> Acetate + 2 H+ + NADH  (cytosol)
   Genes: ABAYE_RS05595 or ABAYE_RS07685 or ABAYE_RS11785 or ABAYE_RS14150

12. Acetyl-CoA synthetase, EC 6.2.1.1
   Acetate + ATP C10H12N5O13P3 + CoA <-> Acetyl-CoA + AMP C10H12N5O7P + Diphosphate  (cytosol)
   Genes: ABAYE_RS01415 or ABAYE_RS07465 or ABAYE_RS18700

13. Pyruvate dehydrogenase (dihydrolipoamide) reversible, EC 2.3.1.168, 2.3.1.12
   S-Acetyldihydrolipoamide + CoA <-> Acetyl-CoA + Dihydrolipoamide C8H17NOS2  (cytosol)
   Genes: ABAYE_RS01325 or ABAYE_RS09975

14. Pyruvate dehydrogenase (dihydrolipoamide dehydrogenase) reversible, EC 1.8.1.4
   Dihydrolipoamide C8H17NOS2 + NAD+ -> H+ + Lipoamide C8H15NOS2 + NADH  (cytosol)
   Genes: ABAYE_RS03080 or ABAYE_RS04445 or ABAYE_RS09970

15. Aldose 1-epimerase (glucose)
   D-Glucose (glc__bD_c) <-> D-Glucose (glc__D_c)  (cytosol)
   Genes: ABAYE_RS14110

16. Phosphoglucomutase, EC 5.4.2.2, 5.4.2.8, 5.4.2.5
   D-Glucose 1-phosphate <-> D-Glucose 6-phosphate  (cytosol)
   Genes: ABAYE_RS14575 or ABAYE_RS18855

17. Glucose 6 phosphate isomerase, EC 5.3.1.9, 5.1.3.15
   D-Glucose 6-phosphate <-> Beta D glucose 6 phosphate C6H11O9P  (cytosol)
   Genes: ABAYE_RS18860

Genes: ABAYE_RS18860, ABAYE_RS05005, ABAYE_RS10665, ABAYE_RS17125, ABAYE_RS05305, ABAYE_RS10675, ABAYE_RS17600, ABAYE_RS08670, ABAYE_RS01415, ABAYE_RS07465, ABAYE_RS18700, ABAYE_RS05595, ABAYE_RS07685, ABAYE_RS11785, ABAYE_RS14150, ABAYE_RS04365, ABAYE_RS07700, ABAYE_RS07975, ABAYE_RS09595, p2ABAYE0004, p3ABAYE0020, p3ABAYE0024, ABAYE_RS03080, ABAYE_RS04445, ABAYE_RS09970, ABAYE_RS14110, ABAYE_RS14575, ABAYE_RS18855, ABAYE_RS01325, ABAYE_RS09975